Caption: Schematic diagram of calreticulin (CALR) downstream signaling pathway in the modulation of macrophages. LPS up-regulates CALR and subsequently suppresses the expression and phosphorylation of STAT6, but enhances the phosphorylation of p38 MAPK. The improved STAT6/p38 MAPK signaling pathway increases polarization of Siglec F-CD206- M1 subtype macrophages and promoting ARDS/ALI through increasing expression of pro-inflammatory cytokines, such as TNF-alpha, IL-6, IL-1beta, and IL-18, etc. Anti-calreticulin antibody (aCALR) up-regulates the expression of STAT6 and pY641-STAT6, but reduces the activation of p38 MAPK by neutralizing CALR binding activity to macrophages. The suppressed STAT6/p38 MAPK signaling pathway promotes polarization of Siglec F+CD206+ M2 subtype macrophages, causing lower expression of pro-inflammatory cytokines, but higher expression of anti-inflammatory cytokines, such as IL-10, ultimately inhibits ARDS/ALI.
Paper: Calreticulin Blockade Attenuates Murine Acute Lung Injury by Inducing Polarization of M2 Subtype Macrophages. Zhilong Jiang, et al. Front Immunol. 2020;11:11. PMC7002388, F9
Pathway figure: Calreticulin (CALR) downstream signaling pathway in the modulation of macrophages
